MNXR143752: UDP-glucose--glycoprotein glucose phosphotransferase

Reaction: UMP (MNXM1104823) + a 6-(D-glucose-1-phospho)-D-mannosyl-[protein] (MNXM736163) = UDP-alpha-D-glucose (MNXM1364019) + a beta-D-mannoside (MNXM736148)
Not balanced or not checked.
Compounds:
- UMP (MNXM1104823; chebi:57865), C9H11N2O9P, charge -2, SMILES O=C1C=CN([C@@H]2O[C@H](COP(=O)([O-])[O-])[C@@H](O)[C@H]2O)C(=O)N1
- a 6-(D-glucose-1-phospho)-D-mannosyl-[protein] (MNXM736163; metacycM:CPD-8559), C15H24NO15P*3, charge -1, SMILES [*]N[C@H](C([*])=O)C([*])O[C@@H]1O[C@H](COP(=O)([O-])O[C@@H]2O[C@H](CO)[C@@H](O)[C@H](O)[C@H]2O)[C@@H](O)[C@H](O)[C@@H]1O
- UDP-alpha-D-glucose (MNXM1364019; chebi:58885), C15H22N2O17P2, charge -2, SMILES O=C1C=CN([C@@H]2O[C@H](COP(=O)([O-])OP(=O)([O-])O[C@H]3O[C@H](CO)[C@@H](O)[C@H](O)[C@H]3O)[C@@H](O)[C@H]2O)C(=O)N1
- a beta-D-mannoside (MNXM736148; metacycM:Beta-D-Mannosides), C6H11O6*, charge 0, SMILES [*]O[C@@H]1O[C@H](CO)[C@@H](O)[C@H](O)[C@@H]1O
EC numbers: 2.7.8.19 (UDP-glucose--glycoprotein glucose phosphotransferase)

The same reaction in each source database:
- MetaCyc 2.7.8.19-RXN: UDP-alpha-D-glucose + a beta-D-mannosyl-[protein] => a 6-(D-glucose-1-phospho)-D-mannosyl-[protein] + UMP + H+
